MNXR171000: reaction in the MetaNetX namespace

Reaction: a 5'-end (N(7)-methyl 5'-triphosphoguanosine)-(2'-O-methyladenosine) in mRNA (MNXM1090319) + formaldehyde (MNXM1364673) + CO2 (MNXM13) + succinate (MNXM25) = a 5'-end (N(7)-methyl 5'-triphosphoguanosine)-(N(6),2'-O-dimethyladenosine) in mRNA (MNXM1090320) + 2-oxoglutarate (MNXM1368744) + O2 (MNXM735438)
Not balanced or not checked.

The same reaction in each source database:
- Rhea 57896: a 5'-end (N(7)-methyl 5'-triphosphoguanosine)-(N(6),2'-O-dimethyladenosine) in mRNA + 2-oxoglutarate + O2 = a 5'-end (N(7)-methyl 5'-triphosphoguanosine)-(2'-O-methyladenosine) in mRNA + formaldehyde + succinate + CO2
